# Anterograde axonal/dendrite transport, Kinesin-3
KEGG network element N01842, Homo sapiens
Type: Reference

Definition
KIF1 == (TUBA+TUBB)

Steps
1) KIF1 (KIF1A, KIF1B, KIF1C) forms a complex with (TUBA+TUBB) ((TUBA1A, TUBA1B, TUBA1C, TUBA3C, TUBA3D, TUBA3E, TUBA4A, TUBA8)+(TUBB, TUBB1, TUBB2A, TUBB2B, TUBB3, TUBB4A, TUBB4B, TUBB6, TUBB8)).

Genes
- KIF1A; kinesin family member 1A (GeneID 547)
- KIF1B; kinesin family member 1B (GeneID 23095)
- KIF1C; kinesin family member 1C (GeneID 10749)
- TUBA1A; tubulin alpha 1a (GeneID 7846)
- TUBA1B; tubulin alpha 1b (GeneID 10376)
- TUBA1C; tubulin alpha 1c (GeneID 84790)
- TUBA3C; tubulin alpha 3c (GeneID 7278)
- TUBA3D; tubulin alpha 3d (GeneID 113457)
- TUBA3E; tubulin alpha 3e (GeneID 112714)
- TUBA4A; tubulin alpha 4a (GeneID 7277)
- TUBA8; tubulin alpha 8 (GeneID 51807)
- TUBB; tubulin beta class I (GeneID 203068)
- TUBB1; tubulin beta 1 class VI (GeneID 81027)
- TUBB2A; tubulin beta 2A class IIa (GeneID 7280)
- TUBB2B; tubulin beta 2B class IIb (GeneID 347733)
- TUBB3; tubulin beta 3 class III (GeneID 10381)
- TUBB4A; tubulin beta 4A class IVa (GeneID 10382)
- TUBB4B; tubulin beta 4B class IVb (GeneID 10383)
- TUBB6; tubulin beta 6 class V (GeneID 84617)
- TUBB8; tubulin beta 8 class VIII (GeneID 347688)

Network maps
- Cytoskeleton in neurons (nt06541)

References
- Aiken J and Holzbaur ELF. Cytoskeletal regulation guides neuronal trafficking to effectively supply the synapse. Curr Biol 31:R633-R650 (2021) doi:10.1016/j.cub.2021.02.024
- Fan R and Lai KO. Understanding how kinesin motor proteins regulate postsynaptic function in neuron. FEBS J 289:2128-2144 (2022) doi:10.1111/febs.16285
- Hirokawa N et al. Molecular motors in neurons: transport mechanisms and roles in brain function, development, and disease. Neuron 68:610-38 (2010) doi:10.1016/j.neuron.2010.09.039
- Fu X et al. Doublecortin and JIP3 are neural-specific counteracting regulators of dynein-mediated retrograde trafficking. Elife 11:82218 (2022) doi:10.7554/eLife.82218
